Category: Neuroligins
Organism: Homo sapiens
Source: HGNC, mainclass

Members (5):
- NLGN1, NLGN2, NLGN3, NLGN4X, NLGN4Y